EC 2.4.1.184: galactolipid galactosyltransferase (BRENDA)
Reaction: 2 a 1,2-diacyl-3-O-(beta-D-galactosyl)-sn-glycerol = a 1,2-diacyl-3-O-[beta-D-galactosyl-(1->6)-beta-D-galactosyl]-sn-glycerol + a 1,2-diacyl-sn-glycerol
Class: Transferases > Glycosyltransferases > Hexosyltransferases
Synonyms: beta-GalT, DGD, galactolipid:galactolipid galactosyltransferase, galactosyltransferase, galactolipid-galactolipid, GGGT, interlipid galactosyltransferase, mono-beta-D-galactosyldiacylglycerol:mono-beta-D-galactosyldiacylglycerol beta-D-galactosyltransferase, tRNA (guanosine-2'-O-)-methyltransferase
KEGG pathways: Glycerolipid metabolism
MetaCyc pathways: galactolipid biosynthesis I

Protein in Spinacia oleracea: studied in [Heemskerk 1986, Dorne 1982, Heemskerk 1983, Heemskerk 1987, Heemskerk 1988]; cv. New Asia [Sakaki 1990]
Natural substrates and products in Spinacia oleracea: 1,2-diacyl-3-O-(beta-D-galactosyl)-sn-glycerol + 1,2-diacyl-3-O-(beta-D-galactosyl)-sn-glycerol -> 1,2-diacyl-3-O-[alpha-D-galactosyl-(1->6)-beta-D-galactosyl]-sn-glycerol + 1,2-diacyl-sn-glycerol [Dorne 1982]
Substrates and products in Spinacia oleracea: 1,2-diacyl-3-O-(beta-D-galactosyl)-sn-glycerol + 1,2-diacyl-3-O-(beta-D-galactosyl)-sn-glycerol -> 1,2-diacyl-3-O-[alpha-D-galactosyl-(1->6)-beta-D-galactosyl]-sn-glycerol + 1,2-diacyl-sn-glycerol [Heemskerk 1986, Sakaki 1990]; 1,2-diacyl-3-O-(beta-D-galactosyl)-sn-glycerol + 1,2-diacyl-3-O-(beta-D-galactosyl)-sn-glycerol -> 1,2-diacyl-3-O-[alpha-D-galactosyl-(1->6)-beta-D-galactosyl]-sn-glycerol + 1,2-diacyl-sn-glycerol (product: by further transfer of galactosyl residues to the digalactosyldiacylglycerol, trigalactosyldiacylglycerol and tetragalactosyldiacylglycerol are also formed) [Dorne 1982, Heemskerk 1983]; 1,2-diacyl-3-O-(beta-D-galactosyl)-sn-glycerol + 1,2-diacyl-3-O-(beta-D-galactosyl)-sn-glycerol -> 1,2-diacyl-3-O-[alpha-D-galactosyl-(1->6)-beta-D-galactosyl]-sn-glycerol + 1,2-diacyl-sn-glycerol (digalactosyldiacylglycerol synthesis proceeds most rapidly by galactosyl transfer to hexaene species of monogalactosyldiacylglycerol; product: by further transfer of galactosyl residues to the digalactosyldiacylglycerol, trigalactosyldiacylglycerol and tetragalactosyldiacylglycerol are also formed) [Heemskerk 1987]; 1,2-diacyl-3-O-(beta-D-galactosyl)-sn-glycerol + 1,2-diacyl-3-O-(beta-D-galactosyl)-sn-glycerol <=> 1,2-diacyl-3-O-[alpha-D-galactosyl-(1->6)-beta-D-galactosyl]-sn-glycerol + 1,2-diacyl-sn-glycerol [Heemskerk 1988]
Metals and ions in Spinacia oleracea: K+ (50 mM, weak stimulation) [Heemskerk 1983]; Li+ (50 mM, weak stimulation) [Heemskerk 1983]; Mg2+ (EDTA inhibits stimulation) [Heemskerk 1983, Sakaki 1990]; Mn2+ [Heemskerk 1983]; Na+ (50 mM, weak stimulation) [Heemskerk 1983]; Ba2+ (10 mM, 23fold stimulation) [Heemskerk 1987]; Ca2+ (10 mM, 23fold stimulation) [Heemskerk 1987]; Co2+ (10 mM, 3fold simulation) [Heemskerk 1987]; Fe2+ (10 mM, 6fold simulation) [Heemskerk 1987]; K+ (50 mM, 5fold stimulation) [Heemskerk 1987]; Mg2+ (10 mM, 20fold stimulation) [Heemskerk 1987]; Mn2+ (10 mM, 23fold stimulation) [Heemskerk 1987]; Mg2+ (stimulates forward reaction, no effect on reverse reaction) [Heemskerk 1988]; Ca2+ (alpha-linolenic acid stimulates activity in presence of CaCl2) [Sakaki 1990]; K+ (alpha-linolenic acid stimulates in presence of high concentrations of KCl) [Sakaki 1990]; Mg2+ (alpha-linolenic acid causes drastic increase in activity under limiting concentrations of MgCl2, without affecting its maximum activity at higher MgCl2 concentration, free alpha-linolenic acid alone does not affect the activity) [Sakaki 1990]; Mg2+ (unsaturated 16- and 18-carbon fatty acids stimulate in presence of MgCl2) [Sakaki 1990]; Mn2+ (alpha-linolenic acid stimulates activity in presence of MnCl2) [Sakaki 1990]
Activators (+) in Spinacia oleracea: NH4+ (50 mM, 5fold stimulation) [Heemskerk 1987]; alpha-linolenic acid (0.3 mM, 28fold stimulation in the presence of 2 mM MgCl2, MgCl2 can be replaced by MnCl2, CaCl2 or high concetrations of KCl) [Sakaki 1990]; hexadecatrienoic acid (approx. 3fold activation) [Sakaki 1990]; linoleic acid (approx. 4fold activiation) [Sakaki 1990]; oleic acid (approx. 4fold activiation) [Sakaki 1990]; palmitic acid (approx. 2fold activiation) [Sakaki 1990]; palmitoleic acid (approx. 4fold activiation) [Sakaki 1990]; stearic acid (approx. 2fold activiation) [Sakaki 1990]
Inhibitors (-) in Spinacia oleracea: Zn2+ (2 mM, complete inhibition) [Heemskerk 1983]; CdCl2 (2 mM, 50% inhibition) [Heemskerk 1987]; N-ethylmaleimide [Heemskerk 1987]; p-hydroxymercuribenzoate [Heemskerk 1987]; UDP (8 mM, 50% inhibition) [Heemskerk 1987]; UMP (10 mM, 50% inhibition) [Heemskerk 1987]; Zn2+ (1 mM, 75% inhibition) [Heemskerk 1987]; Thermolysin [Heemskerk 1988]; UDP (no effect) [Heemskerk 1988]
Localisation in Spinacia oleracea: chloroplast envelope (outer envelope membrane) [Heemskerk 1986, Dorne 1982, Heemskerk 1988]; chloroplast outer membrane [Heemskerk 1986]; chloroplast envelope (outer surface of) [Dorne 1982]; chloroplast envelope (envelope) [Heemskerk 1983, Heemskerk 1987, Heemskerk 1988, Sakaki 1990]
Source tissue in Spinacia oleracea: leaf [Heemskerk 1983, Sakaki 1990]
pH optimum in Spinacia oleracea: 8 (assay at) [Dorne 1982]; 5.9-7 [Heemskerk 1983]; 6-7 (forward reaction) [Heemskerk 1988]; 6.5 (reverse reaction) [Heemskerk 1988]
pH range in Spinacia oleracea: 4.7-8.9 (approx. 50% of maximal activity at pH 5.3 and pH 8.0) [Heemskerk 1983]
Temperature optimum in Spinacia oleracea: 30 °C (assay at) [Heemskerk 1987]
Temperature range in Spinacia oleracea: 4-30 °C (still active at 4°C) [Heemskerk 1983]

Protein in Arabidopsis thaliana: under normal growth conditions, the in vivo activity of the galactolipid:galactolipid galactosyltransferase is not detectable in the wild type, but becomes apparent in the tgd mutant. The enzyme does not provide the bulk of glactoglycerolipids in the chloroplast, but is speculated to play a role during ozone-induced injury or possibly during senescence of leaves when chloroplast membranes are turned over [Benning 2005]; isoforms Dgd2, dgd1 [Kelly 2003]
Natural substrates and products in Arabidopsis thaliana: enzyme isoform Dgd2 is crucial for synthesis of additional digalactosyldiacylglycerol during phosphate deprivation [Kelly 2003]
Activators (+) in Arabidopsis thaliana: activated by free fatty acids in the presence of divalent cations such as Mg2+ following ozone fumigation [Benning 2005]
Localisation in Arabidopsis thaliana: sensitivity to thermolysin suggests that the enzyme is located on the outside of the outer envelope of the chloroplast [Benning 2005]; chloroplast (outer side of envolepe membrane, Dgd2, plus a third enzymic activity) [Kelly 2003]
Variants in Arabidopsis thaliana: analysis of dgd1 and dgd2 double mutants show that galactolipid:galactolipid galactosyltransferase is different from the genuine digalactosyldiacylglycerol synthases DGD1 and DGD2, because chloroplasts of a double mutant still are capable of oligogalactolipid biosynthesis. [Benning 2005]; analysis of tgd mutants show that the galactosyl residues are all beta1->6-linked. [Benning 2005]; dgd2 null mutant, no effects on growth and lipid composition. Dgd1 dgd2 double null mutant, only trace amounts of digalactosyldiacylglycerol, but some monogalactosyldiacylglycerol and unusual oligogalactolipids like tri- and tetragalactosyldiacylglycerol [Kelly 2003]
Names used in Arabidopsis thaliana: GGGT [Benning 2005]; DGD [Kelly 2003]

Protein in Chloroflexus aurantiacus: in the lipid extract form cells expressing chlo02003782 monogalactosyldiacylglycerol is detected, therefor, this open reading frame is assigned as a beta-galactosyltransferase [Hoelzl 2005]
Cloning in Chloroflexus aurantiacus: expressed in Synechococcus cerevisiae [Hoelzl 2005]
Names used in Chloroflexus aurantiacus: beta-GalT (beta-galactosyltransferase) [Hoelzl 2005]

References:
[Heemskerk 1986] Heemskerk, J.W.M.; Wintermans, J.F.G.M.; Joyard, J.; Block, M.A.; Dorne, A.J.; Douce, R. Localization of galactolipid:galactolipid galactosyltransferase and acyltransferase in outer envelope membrane of spinach chloroplasts (1986), Biochim. Biophys. Acta, 877, 281-289.
[Dorne 1982] Dorne, A.J.; Block, M.A.; Joyard, J.; Douce, R. The galactolipid:galactolipid galactosyltransferase is located on the outer surface of the outer membrane of the chloroplast envelope (1982), FEBS Lett., 145, 30-34.
[Heemskerk 1983] Heemskerk, J.W.; Bögemann, G.; Wintermans, J.F.G.M. Turnover of galactolipids incorporated into chloroplast envelopes an assay for galactolipid:galactolipid galactosyltransferase (1983), Biochim. Biophys. Acta, 754, 181-189.
[Heemskerk 1987] Heemskerk, J.W.M.; Jacobs, F.H.H.; Scheijen, M.A.M.; Helsper, J.P.F.G.; Wintermans, J.F.G.M. Characterization of galactosyltransferases in spinach chloroplast envelopes (1987), Biochim. Biophys. Acta, 918, 189-203.
[Heemskerk 1988] Heemskerk, J.W.M.; Jacobs, F.H.H.; Wintermans, J.F.G.M. UDPgalactose-independent synthesis of monogalactosyldiacylglycerol. An enzymatic activity of the spinach chloroplast envelope (1988), Biochim. Biophys. Acta, 961, 38-47.
[Sakaki 1990] Sakaki, T.; Kondo, N.; Yamada, M. Free fatty acids regulate two galactosyltransferases in chloroplast envelope membranes isolated from spinach leaves (1990), Plant Physiol., 94, 781-787.
[Benning 2005] Benning, C.; Ohta, H. Three enzyme systems for galactoglycerolipid biosynthesis are coordinately regulated in plants (2005), J. Biol. Chem., 280, 2397-2400.
[Kelly 2003] Kelly, A.A.; Froehlich, J.E.; Dormann, P. Disruption of the two digalactosyldiacylglycerol synthase genes DGD1 and DGD2 in Arabidopsis reveals the existence of an additional enzyme of galactolipid synthesis (2003), Plant Cell, 15, 2694-2706.
[Hoelzl 2005] Hoelzl, G.; Zaehringer, U.; Warnecke, D.; Heinz, E. Glycoengineering of cyanobacterial thylakoid membranes for future studies on the role of glycolipids in photosynthesis (2005), Plant Cell Physiol., 46, 1766-1778.